MNXR187820: reaction in the MetaNetX namespace

Reaction: Reduced flavin + O2 + Heme = Flavin + alpha-hydroxyheme + H2O
Not balanced or not checked.

The same reaction in each source database:
- ModelSEED rxn48114: O2 + Heme + Reduced flavin = H2O + 2 H+ + Flavin + alpha-hydroxyheme
